# 11-Carbonyl-20beta-hydroxycucurbitadienol + [Reduced NADPH---hemoprotein reductase] + Oxygen <=> 11-Carbonyl-2beta,20beta-dihydroxycucurbitadienol + [Oxidized NADPH---hemoprotein reductase] + H2O
KEGG reaction R12832

Equation
11-Carbonyl-20beta-hydroxycucurbitadienol + [Reduced NADPH---hemoprotein reductase] + Oxygen <=> 11-Carbonyl-2beta,20beta-dihydroxycucurbitadienol + [Oxidized NADPH---hemoprotein reductase] + H2O

Compounds
H2O (C00001, H2O)
Oxygen (C00007, O2)
[Reduced NADPH---hemoprotein reductase] (C03024)
[Oxidized NADPH---hemoprotein reductase] (C03161)
11-Carbonyl-20beta-hydroxycucurbitadienol (C22436, C30H48O3)
11-Carbonyl-2beta,20beta-dihydroxycucurbitadienol (C22437, C30H48O4)

Substrate-product pairs
11-Carbonyl-20beta-hydroxycucurbitadienol / 11-Carbonyl-2beta,20beta-dihydroxycucurbitadienol (RC00661)

Pathways
Biosynthesis of various alkaloids (map00996)
Biosynthesis of secondary metabolites (map01110)

Enzymes
(EC 1.14.14.-)

Orthologs
11-carbonyl-20beta-hydroxycucurbitadienol 2-hydroxylase (CYP81Q59, K25488)

Comment
C2-hydroxylase
